Ligand: VPC32179
Type: synthetic organic

Targets:
1. LPA1 receptor [LPAR1] (antagonist; human; PMID 15125924)
2. LPA3 receptor [LPAR3] (antagonist; human; PMID 15125924)